EC 1.11.1.14: lignin peroxidase (BRENDA) (part 1 of 4)
Synonyms: ALiP-P3, diarylpropane oxygenase, diarylpropane:oxygen,hydrogen-peroxide oxidoreductase (C-C-bond-cleaving), DypB, Glg4, H2O2-dependent ligninase, heme-containing lignin peroxidase, heme-containing peroxidase, lignin peroxidase, lignin peroxidase LIII, ligninase, ligninase H2, ligninase H8, ligninase I, ligninase LG5, LIP, Lip1, LIP2, lipJ, mushroom tyrosinase, oxygenase, diarylpropane, Pr-lip1, Pr-lip4

Paszczynski, A.; Huynh, V.B.; Crawford, R.L. Comparison of ligninase-I and peroxidase-M2 from the white-rot fungus Phanerochaete chrysosporium (1986), Arch. Biochem. Biophys., 244, 750-765.
Organisms: Phanerodontia chrysosporium, Phanerodontia chrysosporium BKM-F-1767, Phanerodontia chrysosporium BKM-F 1767
Protein: strains BKM-F-1767 [Phanerodontia chrysosporium, Phanerodontia chrysosporium BKM-F-1767]
Reaction and mechanism: 2 (3,4-dimethoxyphenyl)methanol + H2O2 = 2 (3,4-dimethoxyphenyl)methanol radical + 2 H2O (mechanism) [Phanerodontia chrysosporium]
Natural substrates and products: 1-(3,4-diethoxyphenyl)-1,3-dihydroxy-2-(4-methoxyphenyl)-propane + O2 + H2O2 -> ? (i.e. diarylpropane, involved in the oxidative breakdown of lignin in white rot basidiomycetes, induced by veratryl alcohol) [Phanerodontia chrysosporium, Phanerodontia chrysosporium BKM-F-1767, Phanerodontia chrysosporium BKM-F 1767]
Substrates and products: 1,2-bis(3,4-dimethoxyphenyl)propane-1,3-diol + H2O2 -> 3,4-dimethoxybenzaldehyde + 1-(3,4-dimethyl-phenyl)ethane-1,2-diol + H2O [Phanerodontia chrysosporium, Phanerodontia chrysosporium BKM-F-1767, Phanerodontia chrysosporium BKM-F 1767]; 3,4-dimethoxybenzyl alcohol + H2O2 -> 3,4-dimethoxybenzaldehyde + H2O (veratryl alcohol) [Phanerodontia chrysosporium, Phanerodontia chrysosporium BKM-F-1767, Phanerodontia chrysosporium BKM-F 1767]; oxidation of various phenolic and non-phenolic lignin model-compounds [Phanerodontia chrysosporium, Phanerodontia chrysosporium BKM-F-1767, Phanerodontia chrysosporium BKM-F 1767]; non-phenolic substrates + H2O2 -> ? (e.g. 1,2,4-trimethoxybenzene, 4,4'-dimethoxybiphenyl, isoeugenol methylether, 1-(3,4-dimethoxyphenyl)-2-(2, 4-dichlorophenoxyl)-ethanol, guaiacyl glycerolether) [Phanerodontia chrysosporium, Phanerodontia chrysosporium BKM-F-1767, Phanerodontia chrysosporium BKM-F 1767]
Metals and ions: Iron (hemoprotein containing protoporphyrin IX, high-spin ferri-heme-complex, 0.7 heme per enzyme molecule) [Phanerodontia chrysosporium]
Specific activity: 12.5 µmol/min/mg [Phanerodontia chrysosporium]
Localisation: extracellular [Phanerodontia chrysosporium]
Source tissue: culture supernatant [Phanerodontia chrysosporium]
Post-translational modification: glycoprotein (21% carbohydrate content) [Phanerodontia chrysosporium]
Subunits: x * 42000-43000, SDS-PAGE [Phanerodontia chrysosporium]
Storage: frozen, in crude concentrates of growth medium complete loss of activity within a month [Phanerodontia chrysosporium]

Tien, M.; Kirk, T.K. Lignin-degrading enzyme from Phanerochaete chrysosporium: Purification, characterization, and catalytic properties of a unique H2O2-requiring oxygenase (1984), Proc. Natl. Acad. Sci. USA, 81, 2280-2284.
Organisms: Phanerodontia chrysosporium, Phanerodontia chrysosporium BKM-F-1767
Protein: strains BKM-F-1767 [Phanerodontia chrysosporium, Phanerodontia chrysosporium BKM-F-1767]
Natural substrates and products: 1-(3,4-diethoxyphenyl)-1,3-dihydroxy-2-(4-methoxyphenyl)-propane + O2 + H2O2 -> ? [Phanerodontia chrysosporium]
Substrates and products: oxidation of various phenolic and non-phenolic lignin model-compounds [Phanerodontia chrysosporium, Phanerodontia chrysosporium BKM-F-1767]; of the aryl-CalphaHOH-CbetaHR-CgammaH2OH-type (R being aryl or O-aryl) [Phanerodontia chrysosporium, Phanerodontia chrysosporium BKM-F-1767]; intradiol cleavage in phenylglycol structures, hydroxylation of benzylic methylene groups, oxidative coupling of phenols, all reactions require H2O2, Calpha-Cbeta cleavage and methylene hydroxylation involve substrate oxygenation, the oxygen atom originates from O2 not H2O2: thus the enzyme acts as oxygenase which requires H2O2 [Phanerodontia chrysosporium, Phanerodontia chrysosporium BKM-F-1767]; with concomitant insertion of 1 atom of molecular oxygen [Phanerodontia chrysosporium, Phanerodontia chrysosporium BKM-F-1767]; oxidation of benzyl alcohols to aldehydes or ketones [Phanerodontia chrysosporium, Phanerodontia chrysosporium BKM-F-1767]
Metals and ions: Iron (1 mol protoheme IX per mol enzyme) [Phanerodontia chrysosporium]; Iron (1.08 atom Fe per enzyme molecule) [Phanerodontia chrysosporium]
Inhibitors (-): H2O2 (above 5 mM) [Phanerodontia chrysosporium]
KM: 0.03 mM for H2O2 [Phanerodontia chrysosporium]
Specific activity: 8.4 µmol/min/mg (veratryl alcohol) [Phanerodontia chrysosporium]; 11.4 µmol/min/mg (1,2-bis(3,4-di-methoxyphenyl)propane-1,3-diol) [Phanerodontia chrysosporium]
Localisation: extracellular [Phanerodontia chrysosporium]
Source tissue: culture supernatant [Phanerodontia chrysosporium]
Subunits: x * 42000, SDS-PAGE [Phanerodontia chrysosporium]
Molecular weight: 42000 Da (x * 42000, SDS-PAGE) [Phanerodontia chrysosporium]
pH optimum: pI: 3.5 [Phanerodontia chrysosporium]; 3 [Phanerodontia chrysosporium]
Temperature optimum: 37 °C (assay at) [Phanerodontia chrysosporium]
Stability: lyophilization, stable to [Phanerodontia chrysosporium]
Storage: -20°C, stable as lyophilized powder [Phanerodontia chrysosporium]

Renganathan, V.; Miki, K.; Gold, M.H. Multiple molecular forms of diarylpropane oxygenase, an H2O2-requiring, lignin-degrading enzyme from Phanerochaete chrysosporium (1985), Arch. Biochem. Biophys., 241, 304-314.
Organisms: Phanerodontia chrysosporium
Reaction and mechanism: 2 (3,4-dimethoxyphenyl)methanol + H2O2 = 2 (3,4-dimethoxyphenyl)methanol radical + 2 H2O (mechanism)
Natural substrates and products: 1-(3,4-diethoxyphenyl)-1,3-dihydroxy-2-(4-methoxyphenyl)-propane + O2 + H2O2 -> ?
Substrates and products: 1-(3,4-diethoxyphenyl)-1,3-dihydroxy-2-(4-methoxy-phenyl)propane + O2 + H2O2 -> 1-(4'-methoxyphenyl)-1,2-dihydroxyethane + 3,4-diethoxybenzaldehyde; 1-(4-ethoxy-3-methoxyphenyl)-1,2-propene + O2 + H2O2 -> 1-(4-ethoxy-3-methoxyphenyl)-1,2-dihydroxypropane (olefinic hydroxylation); 1-(4-ethoxy-3-methoxyphenyl)propane + O2 + H2O2 -> 1-(4-ethoxy-3-methoxyphenyl)1-hydroxypropane; 4-methylthio-2-oxobutanoate + H2O2 -> ? (only in presence of veratryl alcohol, it possibly reacts with a veratryl alcohol radical to produce ethylene); oxidation of various phenolic and non-phenolic lignin model-compounds
Metals and ions: Iron
KM: 0.032-0.049 mM for H2O2; 0.055-0.095 mM for veratryl alcohol
Specific activity: 8.48 µmol/min/mg (isozyme III); 11.8 µmol/min/mg (isozyme II); 18.75 µmol/min/mg (isozyme I)
Localisation: extracellular
Source tissue: culture supernatant
Post-translational modification: glycoprotein (isozyme II: 6% w/w neutral carbohydrates)
Subunits: x * 39000, isozyme I, SDS-PAGE; x * 41000, isozyme II, SDS-PAGE; x * 43000, isozyme III, SDS-PAGE
Molecular weight: 39000 Da (x * 39000, isozyme I, SDS-PAGE); 41000 Da (x * 41000, isozyme II, SDS-PAGE); 43000 Da (x * 43000, isozyme III, SDS-PAGE)
pH optimum: 3
Purification: 3 isozymes by ion-exchange chromatography

Andersson, L.A.; Renganathan, V.; Chiu, A.A.; Loehr, T.M.; Gold, M.H. Spectral characterization of diarylpropane oxygenase, a novel peroxide-dependent, lignin-degrading heme enzyme (1985), J. Biol. Chem., 260, 6080-6087.
Organisms: Phanerodontia chrysosporium
Reaction and mechanism: 2 (3,4-dimethoxyphenyl)methanol + H2O2 = 2 (3,4-dimethoxyphenyl)methanol radical + 2 H2O (mechanism)
Natural substrates and products: 1-(3,4-diethoxyphenyl)-1,3-dihydroxy-2-(4-methoxyphenyl)-propane + O2 + H2O2 -> ?
Substrates and products: 1-(3,4-diethoxyphenyl)-1,3-dihydroxy-2-(4-methoxy-phenyl)propane + O2 + H2O2 -> 1-(4'-methoxyphenyl)-1,2-dihydroxyethane + 3,4-diethoxybenzaldehyde (i.e. diarylpropane, lignin-model compound, alpha,beta-cleavage with insertion of a single atom of oxygen from O2 into the alpha-position of the product 1-(4'-methoxyphenyl)-1,2-dihydroxyethane); 1-(4-ethoxy-3-methoxyphenyl)-1,2-propene + O2 + H2O2 -> 1-(4-ethoxy-3-methoxyphenyl)-1,2-dihydroxypropane (olefinic hydroxylation); 3,4-dimethoxybenzyl alcohol + H2O2 -> 3,4-dimethoxybenzaldehyde + H2O (veratryl alcohol); catalyzes non-specifically several oxidations in the alkyl-side-chains of lignin-related compounds, Calpha-Cbeta cleavage in lignin model-compounds; oxidation of various phenolic and non-phenolic lignin model-compounds; intradiol cleavage in phenylglycol structures, hydroxylation of benzylic methylene groups, oxidative coupling of phenols, all reactions require H2O2, Calpha-Cbeta cleavage and methylene hydroxylation involve substrate oxygenation, the oxygen atom originates from O2 not H2O2: thus the enzyme acts as oxygenase which requires H2O2; with concomitant insertion of 1 atom of molecular oxygen; oxidation of benzyl alcohols to aldehydes or ketones
Metals and ions: Iron (1 mol protoheme IX per mol enzyme)
Localisation: extracellular
Source tissue: culture supernatant
Subunits: x * 41000, isozyme II, SDS-PAGE
Molecular weight: 41000 Da (x * 41000, isozyme II, SDS-PAGE)

Gold, M.H.; Kuwahara, M.; Chiu, A.A.; Glenn, J.K. Purification and characterization of an extracellular H2O2-requiring diarylpropane oxygenase from the white rot basidiomycete, Phanerochaete chrysosporium (1984), Arch. Biochem. Biophys., 234, 353-362.
Organisms: Phanerodontia chrysosporium
Natural substrates and products: 1-(3,4-diethoxyphenyl)-1,3-dihydroxy-2-(4-methoxyphenyl)-propane + O2 + H2O2 -> ?
Substrates and products: oxidation of various phenolic and non-phenolic lignin model-compounds
Metals and ions: Iron
Localisation: extracellular
Source tissue: culture supernatant
Subunits: x * 41000, isozyme II, SDS-PAGE
Molecular weight: 41000 Da (x * 41000, isozyme II, SDS-PAGE)
pH optimum: 3 (diarylpropane); 4.5 (1-(4'-ethoxy-3'-methoxy-phenyl)glycerol-beta-guaiacylether)
Temperature optimum: 37 °C (assay at)
Storage: -196°C, indefinitely stable

Johansson, T.; Welinder, K.G.; Nyman, P.O. Isozymes of lignin peroxidase and manganese(II) peroxidase from the white-rot basidiomycete Trametes versicolor. II. Partial sequences, peptide maps, and amino acid and carbohydrate compositions (1993), Arch. Biochem. Biophys., 300, 57-62.
Organisms: Trametes versicolor
Protein: syn. Coriolus versicolor, strain PRL572
Natural substrates and products: 1-(3,4-diethoxyphenyl)-1,3-dihydroxy-2-(4-methoxyphenyl)-propane + O2 + H2O2 -> ?
Substrates and products: oxidation of various phenolic and non-phenolic lignin model-compounds
Metals and ions: Iron
Localisation: extracellular
Source tissue: culture supernatant
Post-translational modification: glycoprotein (3-6% glucosamine and mannose)
Purification: 16 isozymes: TvLP1-16, differing in primary structure

Karhunen, E.; Kantelinen, A.; Niku-Paavola, M.L. Mn-dependent peroxidase from the lignin-degrading white rot fungus Phlebia radiata (1990), Arch. Biochem. Biophys., 279, 25-31.
Organisms: Phlebia radiata, Phlebia radiata 79 / ATCC 64658
Natural substrates and products: 1-(3,4-diethoxyphenyl)-1,3-dihydroxy-2-(4-methoxyphenyl)-propane + O2 + H2O2 -> ? [Phlebia radiata, Phlebia radiata 79 / ATCC 64658]
Substrates and products: 3,4-dimethoxybenzyl alcohol + H2O2 -> 3,4-dimethoxybenzaldehyde + H2O (veratryl alcohol) [Phlebia radiata, Phlebia radiata 79 / ATCC 64658]; oxidation of various phenolic and non-phenolic lignin model-compounds [Phlebia radiata, Phlebia radiata 79 / ATCC 64658]
Metals and ions: Iron [Phlebia radiata]
Localisation: extracellular (or losely associated to cell membrane) [Phlebia radiata]
Source tissue: culture supernatant [Phlebia radiata]
pH optimum: pI: 3.2 (isozyme LI), 3.8 (LII), 3.9 (LIII) [Phlebia radiata]

Aitken, M.; Irvine, R.L. Stability testing of ligninase and Mn-peroxidase from Phanerochaete chrysosporium (1989), Biotechnol. Bioeng., 34, 1251-1260.
Organisms: Phanerodontia chrysosporium, Phanerodontia chrysosporium VKM F-1767
Protein: VKM F-1767 [Phanerodontia chrysosporium, Phanerodontia chrysosporium VKM F-1767]
Reaction and mechanism: 2 (3,4-dimethoxyphenyl)methanol + H2O2 = 2 (3,4-dimethoxyphenyl)methanol radical + 2 H2O (mechanism) [Phanerodontia chrysosporium]
Natural substrates and products: 1-(3,4-diethoxyphenyl)-1,3-dihydroxy-2-(4-methoxyphenyl)-propane + O2 + H2O2 -> ? [Phanerodontia chrysosporium, Phanerodontia chrysosporium VKM F-1767]
Inhibitors (-): H2O2 (second-order process) [Phanerodontia chrysosporium]
Specific activity: 27 µmol/min/mg (isozyme LI) [Phanerodontia chrysosporium]; 28 µmol/min/mg (isozyme L2) [Phanerodontia chrysosporium]
Source tissue: culture supernatant [Phanerodontia chrysosporium]
Temperature optimum: 23 °C (assay at) [Phanerodontia chrysosporium]
pH stability: 3 (rapid inactivation) [Phanerodontia chrysosporium]
Thermal stability: 23 °C (retains nearly 30% of initial activity after 18 h, in presence of veratryl alcohol) [Phanerodontia chrysosporium]; 35 °C (stable below) [Phanerodontia chrysosporium]
Stability: high protein concentrations stabilize [Phanerodontia chrysosporium]; veratryl alcohol stabilizes at pH 3.5 and 23°C, lag-phases are not observed [Phanerodontia chrysosporium]

Johansson, T.; Nyman, P.O. Isozymes of lignin peroxidase and manganese(II) peroxidase from the white-rot basidiomycete Trametes versicolor. I. Isolation of enzyme forms and characterization of physical and catalytic properties (1993), Arch. Biochem. Biophys., 300, 49-56.
Organisms: Trametes versicolor
Protein: syn. Coriolus versicolor, strain PRL572
Natural substrates and products: 1-(3,4-diethoxyphenyl)-1,3-dihydroxy-2-(4-methoxyphenyl)-propane + O2 + H2O2 -> ?
Specific activity: 2.2 µmol/min/mg (isozyme TvLP2); 10.6 µmol/min/mg (TvLP12); 18.1 µmol/min/mg (isozyme TvLP9)
Source tissue: culture supernatant
Subunits: x * 40900-45700, 15 isozymes, SDS-PAGE
pH optimum: pI: 3.09-3.74 (15 isozymes)
Purification: 16 isozymes: TvLP1-16, differing in primary structure

Mester, T.; Field, J.A. Characterization of a novel manganese peroxidase-lignin peroxidase hybrid isozyme produced by Bjerkandera species strain BOS55 in the absence of manganese (1998), J. Biol. Chem., 273, 15412-15417.
Organisms: Bjerkandera sp., Bjerkandera sp. BOS55
Substrates and products: 1,4-dimethoxybenzene + H2O2 -> ? [Bjerkandera sp., Bjerkandera sp. BOS55]; 2 2,6-dimethoxyphenol + 2 H2O2 -> coerulignone + 2 H2O [Bjerkandera sp., Bjerkandera sp. BOS55]; 2-chloro-1,4-dimethoxybenzene -> ? [Bjerkandera sp., Bjerkandera sp. BOS55]; 3,4-dimethoxybenzyl alcohol + H2O2 -> 3,4-dimethoxybenzaldehyde + H2O (veratryl alcohol) [Bjerkandera sp., Bjerkandera sp. BOS55]
Inhibitors (-): Manganese (above 0.1 mM) [Bjerkandera sp.]
KM: 0.116 mM for veratryl alcohol [Bjerkandera sp.]
kcat: 0.0467 s-1 for veratryl alcohol [Bjerkandera sp.]
Subunits: x * 43000, SDS-PAGE [Bjerkandera sp.]
Molecular weight: 43000 Da (x * 43000, SDS-PAGE) [Bjerkandera sp.]

Khindaria, A.; Nie, G.; Aust, S.D. Detection and characterization of the lignin peroxidase compound II-veratryl alcohol cation radical complex (1997), Biochemistry, 36, 14181-14185.
Organisms: Phanerodontia chrysosporium
Reaction and mechanism: 2 (3,4-dimethoxyphenyl)methanol + H2O2 = 2 (3,4-dimethoxyphenyl)methanol radical + 2 H2O (mechanism)
Substrates and products: 3,4-dimethoxybenzyl alcohol + H2O2 -> 3,4-dimethoxybenzaldehyde + H2O (veratryl alcohol)
Metals and ions: Iron (contains heme)
pH optimum: 3

ten Have, R.; Hartmans, S.; Teunissen, P.J.; Field, J.A. Purification and characterization of two lignin peroxidase isozymes produced by Bjerkandera sp. strain BOS55 (1998), FEBS Lett., 422, 391-394.
Organisms: Bjerkandera sp., Bjerkandera sp. BOS55
Substrates and products: 2-chloro-1,4-dimethoxybenzene -> ? [Bjerkandera sp., Bjerkandera sp. BOS55]; 3,4-dimethoxybenzyl alcohol + H2O2 -> 3,4-dimethoxybenzaldehyde + H2O (veratryl alcohol) [Bjerkandera sp., Bjerkandera sp. BOS55]
KM: 0.059-0.131 mM for veratryl alcohol (Lip-5, depending on pH) [Bjerkandera sp.]; 0.089-0.19 mM for veratryl alcohol (Lip-2, depending on pH) [Bjerkandera sp.]; 0.106 mM for 2-chloro-1,4-dimethoxybenzene (Lip-2, depending on pH) [Bjerkandera sp.]; 0.198-0.318 mM for 2-chloro-1,4-dimethoxybenzene (Lip-5, depending on pH) [Bjerkandera sp.]
kcat: 0.185 s-1 for veratryl alcohol [Bjerkandera sp.]
Subunits: x * 40000-42000, SDS-PAGE [Bjerkandera sp.]
pH optimum: 2.5 (Lip-2) [Bjerkandera sp.]; 3 (Lip-5) [Bjerkandera sp.]
Purification: at least 7 isozymes, LiP-1-7 [Bjerkandera sp.]

Blodig, W.; Smith, A.T.; Doyle, W.A.; Piontek, K. Crystal structures of pristine and oxidatively processed lignin peroxidase expressed in Escherichia coli and of the W171F variant that eliminates the redox active tryptophan 171. Implications for the reaction mechanism (2001), J. Mol. Biol., 305, 851-861.
Organisms: Phanerodontia chrysosporium
Substrates and products: 3,4-dimethoxybenzyl alcohol + H2O2 -> 3,4-dimethoxybenzaldehyde + H2O (veratryl alcohol)
Variants: W171F (no activity towards veratryl alcohol)
Crystal structure: isozyme H8 and W171 mutant
Cloning: overexpression of isozyme H8 and W171 mutant in Escherichia coli

Mester, T.; Tien, M. Engineering of a manganese-binding site in lignin peroxidase isozyme H8 from Phanerochaete chrysosporium (2001), Biochem. Biophys. Res. Commun., 284, 723-728.
Organisms: Phanerodontia chrysosporium
Substrates and products: 3,4-dimethoxybenzyl alcohol + H2O2 -> 3,4-dimethoxybenzaldehyde + H2O (veratryl alcohol)
KM: 1.57 mM for Mn2+ (mutant enzyme)
Variants: N182D/D183K/A36E (generating a Mn2+-binding site)

Liu, A.; Huang, X.; Song, S.; Wang, D.; Lu, X.; Qu, Y.; Gao, P. Kinetics of the H2O2-dependent ligninase-catalyzed oxidation of veratryl alcohol in the presence of cationic surfactant studied by spectrophotometric technique (2003), Spectrochim. Acta A, 59, 2547-2551.
Organisms: Phanerodontia chrysosporium
Substrates and products: veratryl alcohol + H2O2 -> 3,4-dimethoxybenzaldehyde + H2O (ping pong mechanism)
Inhibitors (-): cetyltrimethylammonium bromide (weak)
KM: 0.1219 mM for veratryl alcohol; 0.1227 mM for H2O2
Names used: H2O2-dependent ligninase

Zhang, W.; Huang, X.; Li, Y.; Qu, Y.; Gao, P. Catalytic activity of lignin peroxidase and partition of veratryl alcohol in AOT/isooctane/toluene/water reverse micelles (2006), Appl. Microbiol. Biotechnol., 70, 315-320.
Organisms: Phanerodontia chrysosporium
Substrates and products: veratryl alcohol + H2O2 -> 3,4-dimethoxybenzaldehyde + H2O (catalytic activity of lignin peroxidase and partition of veratryl alcohol in sodium bis(2-ethylhexyl)sulfosuccinate /isooctane/toluene/water reverse micelles. Activity depends to a great extent, on the composition of the reverse micelles. Optimum activity occurs at a molar ratio of water to sodium bis(2-ethylhexyl)sulfosuccinate of 11, pH 3.6, and a volume ratio of isooctane to toluene of 79. Under optimum conditions, the half-life of LiP is circa 12 h)
Inhibitors (-): H2O2 (inhibits at concentrations higher than 0.080 mM)
pH optimum: 3.6 (catalytic activity of lignin peroxidase in sodium bis(2-ethylhexyl)sulfosuccinate /isooctane/toluene/water reverse micelles)
Stability: lignin peroxidase in sodium bis(2-ethylhexyl)sulfosuccinate/isooctane/toluene/water reverse micelles reverse micelles shoes a the half-life of circa 12 h. under optimal conditions, at a molar ratio of water to sodium bis(2-ethylhexyl)sulfosuccinate of 11, pH 3.6, and a volume ratio of isooctane to toluene of 79
Names used: LIP

Ferapontova, E.E.; Castillo, J.; Gorton, L. Bioelectrocatalytic properties of lignin peroxidase from Phanerochaete chrysosporium in reactions with phenols, catechols and lignin-model compounds (2006), Biochim. Biophys. Acta, 1760, 1343-1354.
Organisms: Phanerodontia chrysosporium
Substrates and products: bioelectric oxidation of organic substrates by LiP immobilized on graphite electrodes: the enzyme can establish direct (i.e. mediatorless) electronic contact with graphite electrodes. In the case of the so called direct electron transfer reaction, the oxidized enzyme is directly reduced by the electrode to the initial ferriperoxidase state. In the presence of an electron donor other than electrode, the two-electron reduction of enzyme form E1 (containing an oxyferryl iron and a porphyrin pi cation radical) to the initial ferriperoxidase occurs through the intermediate formation of enzyme form II by a sequential one-electron transfer from the electron donor. The formed oxidized electron donor is then electrochemically reduced by the electrode. Different mechanisms for the bioelectrocatalysis of the enzyme depend on the chemical nature of the mediators and are of a special interest both for fundamental science and for application of the enzyme as solid-phase bio(electro)catalyst for decomposition/detection of of recalcitrant aromatic compounds; veratryl alcohol + H2O2 -> 3,4-dimethoxybenzaldehyde + H2O
KM: bioelectric oxidation of organic substrates by LiP immobilized on graphite electrode
Application: analysis (different mechanisms for the bioelectrocatalysis of the enzyme depend on the chemical nature of the mediators and are of a special interest both for fundamental science and for application of the enzyme as solid-phase bio(electro)catalyst for decomposition/detection of of recalcitrant aromatic compounds)

Hilden, K.S.; Maekelae, M.R.; Hakala, T.K.; Hatakka, A.; Lundell, T. Expression on wood, molecular cloning and characterization of three lignin peroxidase (LiP) encoding genes of the white rot fungus Phlebia radiata (2006), Curr. Genet., 49, 97-105.
Organisms: Phlebia radiata
Protein: lip4 (Q3L2T9), lip1 (Q3L452), lgp3 (Q53WT9)
Natural substrates and products: first enzyme connected to oxidative breakdown of the aromatic plant heteropolymer lignin and related xenobiotics
Names used: lignin peroxidase LIII; Pr-lip1; Pr-lip4

Lan, J.; Huang, X.; Hu, M.; Li, Y.; Qu, Y.; Gao, P.; Wu, D. High efficient degradation of dyes with lignin peroxidase coupled with glucose oxidase (2006), J. Biotechnol., 123, 483-490.
Organisms: Phanerodontia chrysosporium
Substrates and products: fuchsine + H2O2 -> ?; rhodamine B + H2O2 -> ?; veratryl alcohol + H2O2 -> 3,4-dimethoxybenzaldehyde + H2O; xylene cyanol + H2O2 -> ?
Inhibitors (-): H2O2
Application: environmental protection (use of Phanerochaete chrysosporium and its enzyme lignin peroxidase in the degradation of environmental pollutants such as dye. High efficient degradation of dyes with lignin peroxidase coupled with glucose oxidase)

Pointing, S.B.; Pelling, A.L.; Smith, G.J.; Hyde, K.D.; Reddy, C.A. Screening of basidiomycetes and xylariaceous fungi for lignin peroxidase and laccase gene-specific sequences (2005), Mycol. Res., 109, 115-124.
Organisms: Panus sp., Perenniporia medulla-panis, Trametes coccinea, Trametes sanguinea, Trametes versicolor, Phanerodontia chrysosporium, Phanerodontia chrysosporium H10, Phanerodontia chrysosporium H2, Phanerodontia chrysosporium H8
Protein: LPOA (P06181), GLG5 (P11543), lipJ (Q9UW80) (LPOA (P06181): ligninase H8 precursor; GLG5 (P11543): ligninase LG5 precursor) [Phanerodontia chrysosporium]; GLG5 (P11543) (ligninase LG5 precursor) [Phanerodontia chrysosporium H10]; lipJ (Q9UW80) [Phanerodontia chrysosporium H2]; LPOA (P06181) (ligninase H8 precursor) [Phanerodontia chrysosporium H8]
Names used: ligninase H8 [Phanerodontia chrysosporium]; ligninase LG5 [Phanerodontia chrysosporium]; lipJ [Phanerodontia chrysosporium]

Gottschalk, L.M.; Bon, E.P.; Nobrega, R. Lignin peroxidase from Streptomyces viridosporus T7A: enzyme concentration Using ultrafiltration (2008), Appl. Biochem. Biotechnol., 147, 23-32.
Organisms: Streptomyces viridosporus, Streptomyces viridosporus T7A / ATCC 39115
Temperature Stability [°C]: 25 pH 7.0, 4 h, maximum activity loss of 10% [Streptomyces viridosporus]

Ghodake, G.S.; Kalme, S.D.; Jadhav, J.P.; Govindwar, S.P. Purification and partial characterization of lignin peroxidase from Acinetobacter calcoaceticus NCIM 2890 and its application in decolorization of textile dyes (2008), Appl. Biochem. Biotechnol., 152, 6-14.
Organisms: Acinetobacter calcoaceticus, Acinetobacter calcoaceticus NCIM 2890
Protein: NCIM 2890 [Acinetobacter calcoaceticus, Acinetobacter calcoaceticus NCIM 2890]
Substrates and products: L-Dopa + H2O2 -> ? [Acinetobacter calcoaceticus, Acinetobacter calcoaceticus NCIM 2890]; mimosine + H2O2 -> ? [Acinetobacter calcoaceticus, Acinetobacter calcoaceticus NCIM 2890]; the enzyme shows a higher decolorization rate for monoazo dyes than for thiazin and heterocyclic textile dyes. A high decolorization rate is observed for the azo-dye such as Methyl red 98% and Methyl orange 96% within 24 h, while Direct blue GLL, Direct red 5B, Direct brown MR, Reactive red 2, and Ethylene blue decolorize up to 87%, 79%, 75%, 73%, and 84%, within 48 h, respectively. Direct brown T4LL, Disperse red DK, and Congo red show comparatively less decolorization than the others (63.2%, 63.3%, and 67.9%, within 48 h, respectively) [Acinetobacter calcoaceticus, Acinetobacter calcoaceticus NCIM 2890]; n-propanol + H2O2 -> ? [Acinetobacter calcoaceticus]; Trp + H2O2 -> ? [Acinetobacter calcoaceticus]; veratryl alcohol + H2O2 -> ? [Acinetobacter calcoaceticus, Acinetobacter calcoaceticus NCIM 2890]
Subunits: dimer (2 * 55000-65000, SDS-PAGE) [Acinetobacter calcoaceticus]
Molecular weight: 110000-130000 Da (non-denaturing PAGE) [Acinetobacter calcoaceticus]
pH optimum: 1 (substrate: n-propanol) [Acinetobacter calcoaceticus]
Temperature optimum: 50-70 °C [Acinetobacter calcoaceticus]
Stability: tryptophan stabilizes the lignin peroxidase activity during decolorization of dyes [Acinetobacter calcoaceticus]
Application: environmental protection (decolorization of textile dyes) [Acinetobacter calcoaceticus]

Zhang, Y.; Huang, X.R.; Huang, F.; Li, Y.Z.; Qu, Y.B.; Gao, P.J. Catalytic performance of lignin peroxidase in a novel reverse micelle (2008), Colloids Surf. B Biointerfaces, 65, 50-53.
Organisms: Phanerodontia chrysosporium
Substrates and products: veratryl alcohol + H2O2 -> ?
Activators (+): Under the optimized conditions,the catalytic efficiency of lignin peroxidase in the N-gluconyl glutamic acid didecyl ester/Triton X-100 reverse micelle is 40times higher than that in the sodium bis (2-ethylhexyl) sulfosuccinate reverse micelle. The full expression of catalytic activity of lignin peroxidase in this medium is mainly due to the lack of electrostatic interaction between lignin peroxidase and the head group of N-gluconyl glutamic acid didecyl ester and Triton X-100 and to the size fit between lignin peroxidase and the inner water cavity of the reverse micelle
Names used: LIP

Ryu, K.; Hwang, S.Y.; Kim, K.H.; Kang, J.H.; Lee, E.K. Functionality improvement of fungal lignin peroxidase by DNA shuffling for 2,4-dichlorophenol degradability and H2O2 stability (2008), J. Biotechnol., 133, 110-115.
Organisms: Phanerodontia chrysosporium
Substrates and products: 2,4-dichlorophenol + H2O2 -> ?
KM: 0.359 mM for 2,4-Dichlorophenol (wild-type enzyme); 0.74 mM for 2,4-Dichlorophenol (mutant enzyme H102T/S119R/N120T/Q126K/A243R/A315G); 0.755 mM for 2,4-Dichlorophenol (mutant enzyme P106R/Q210H/L211V/A243R/F255L); 0.79 mM for 2,4-Dichlorophenol (mutant enzyme A140G/A243R/A317P); 4.08 mM for H2O2 (mutant enzyme P106R/Q210H/L211V/A243R/F255L); 4.21 mM for H2O2 (mutant enzyme A140G/A243R/A317P); 4.24 mM for H2O2 (mutant enzyme H102T/S119R/N120T/Q126K/A243R/A315G); 23.6 mM for H2O2 (wild-type enzyme)
kcat: 10.83 s-1 for H2O2 (wild-type enzyme); 37.2 s-1 for 2,4-Dichlorophenol (wild-type enzyme); 171.7 s-1 for H2O2 (mutant enzyme P106R/Q210H/L211V/A243R/F255L); 175 s-1 for H2O2 (mutant enzyme A140G/A243R/A317P); 176.7 s-1 for H2O2 (mutant enzyme H102T/S119R/N120T/Q126K/A243R/A315G); 313.3 s-1 for 2,4-Dichlorophenol (mutant enzyme H102T/S119R/N120T/Q126K/A243R/A315G); 316.7 s-1 for 2,4-Dichlorophenol (mutant enzyme P106R/Q210H/L211V/A243R/F255L); 333.3 s-1 for 2,4-Dichlorophenol (mutant enzyme A140G/A243R/A317P)
Variants: A140G/A243R/A317P (kcat/Km for 2,4-dichlorophenol is 4fold higher than wild-type value, kcat/Km for H2O2 is 89fold higher than wild-type value); H102T/S119R/N120T/Q126K/A243R/A315G (kcat/Km for 2,4-dichlorophenol is fold higher than wild-type value, kcat/Km for H2O2 is 89fold higher than wild-type value); P106R/Q210H/L211V/A243R/F255L (kcat/Km for 2,4-dichlorophenol is 4fold higher than wild-type value, kcat/Km for H2O2 is 89fold higher than wild-type value)
Cloning: expression in Saccharomyces cerevisiae

Ryu, K.; Kang, J.H.; Wang, L.; Lee, E.K. Expression in yeast of secreted lignin peroxidase with improved 2,4-dichlorophenol degradability by DNA shuffling (2008), J. Biotechnol., 135, 241-246.
Organisms: Phanerodontia chrysosporium
Substrates and products: 2,4-dichlorophenol + H2O2 -> ?
KM: 0.163 mM for 2,4-Dichlorophenol (mutant enzyme A140G/S190P/P193A/S196F/E208Q); 0.179 mM for 2,4-Dichlorophenol (mutant enzyme S274L/L275F/A292); 0.19 mM for 2,4-Dichlorophenol (mutant enzyme P106R/S119R/N120T/S228Y/A272G/L275V/A315G/A317T); 0.359 mM for 2,4-Dichlorophenol (wild-type enzyme); 4.09 mM for H2O2 (mutant enzyme P106R/S119R/N120T/S228Y/A272G/L275V/A315G/A317T); 4.32 mM for H2O2 (mutant enzyme S274L/L275F/A292); 4.47 mM for H2O2 (mutant enzyme A140G/S190P/P193A/S196F/E208Q); 23.6 mM for H2O2 (wild-type enzyme)
kcat: 10.83 s-1 for H2O2 (wild-type enzyme); 37.1 s-1 for 2,4-Dichlorophenol (wild-type enzyme); 58.7 s-1 for 2,4-Dichlorophenol (mutant enzyme A140G/S190P/P193A/S196F/E208Q); 59.7 s-1 for 2,4-Dichlorophenol (mutant enzyme S274L/L275F/A292); 66 s-1 for 2,4-Dichlorophenol (mutant enzyme P106R/S119R/N120T/S228Y/A272G/L275V/A315G/A317T); 68.2 s-1 for H2O2 (mutant enzyme P106R/S119R/N120T/S228Y/A272G/L275V/A315G/A317T); 72 s-1 for H2O2 (mutant enzyme S274L/L275F/A292); 74.5 s-1 for H2O2 (mutant enzyme A140G/S190P/P193A/S196F/E208Q)
Variants: A140G/S190P/P193A/S196F/E208Q (the variant shows increased 2,4-dichlorophenol degradation activity (ca. 1.6fold) and stability against H2O2. Kcat for H2O2 increases over the wild type value by about 6.5fold, the Km values for H2O2 is lower than wild type value); P106R/S119R/N120T/S228Y/A272G/L275V/A315G/A317T (the variant shows increased 2,4-dichlorophenol degradation activity (ca. 1.6fold) and stability against H2O2. Kcat for H2O2 increases over the wild type value by about 6.5fold, the Km values for H2O2 is lower than wild type value); S274L/L275F/A292 (the variant shows increased 2,4-dichlorophenol degradation activity (ca. 1.6fold) and stability against H2O2. Kcat for H2O2 increases over the wild type value by about 6.5fold, the Km values for H2O2 is lower than wild type value)
Cloning: expression in Saccharomyces cerevisiae

Alam, M.Z.; Mansor, M.F.; Jalal, K.C. Optimization of decolorization of methylene blue by lignin peroxidase enzyme produced from sewage sludge with Phanerocheate chrysosporium (2009), J. Hazard. Mater., 162, 708-715.
Organisms: Phanerodontia chrysosporium
Application: environmental protection (the enzyme shows the potential to be applied in the treatment of textile effluents (decolorization of dyes). The results from the selection of dyes such as methylene blue, malachite green and methyl orange show that the enzyme is able to remove a higher content of methylene blue (14%) compared to the other two dyes (3-8%). The optimization with the OFAT method determined the operating conditions of the decolorization of methylene blue dye at temperature 55°C, pH 5.0 (in 50 mM sodium acetate buffer) with H2O2 concentration 4.0 mM. The addition of veratryl alcohol to the reaction mixture has no affect on decolorization of dye)